dehydroscoulerine biosynthesis

Organisms with evidence: Berberis, Berberis Wilsoniae, Eschscholzia californica, Papaver somniferum, Thalictrum flavum, Thalictrum flavum glaucum
Source: MetaCyc

Reaction steps:
1. oxygen + (S)-reticuline => H+ + hydrogen peroxide + (S)-scoulerine (EC 1.21.3.3; RETICULINE-OXIDASE-RXN)
   enzyme: reticuline oxidase [Papaver somniferum], encoded by BBE1 (P93479); cofactors: FAD
   enzyme: (S)-reticuline oxidase [Thalictrum flavum], encoded by BBE (Q5C9L3); cofactors: FAD
   enzyme: (S)-reticuline oxidase, gene not recorded (protein berberine bridge enzyme); cofactors: FAD; inhibited by (S)-norreticuline, jatrorrhizine, (S)-scoulerine, diethyldithiocarbamate, o-phenanthroline, (S)-coreximine, EDTA, berberine
   enzyme: (S)-reticuline oxidase [Eschscholzia californica], encoded by BBE (P30986); cofactors: FAD
2. (S)-scoulerine + 2 oxygen + H+ => dehydroscoulerine + 2 hydrogen peroxide (EC 1.21.3.-; RXN-10888)
   enzyme: (S)-scoulerine oxidase [Thalictrum flavum], encoded by BBE (Q5C9L3); cofactors: FAD
   enzyme: (S)-scoulerine oxidase [Eschscholzia californica], encoded by BBE (P30986); cofactors: FAD

Genes (2): BBE1, BBE

Identifier: PWY-6337
Synonyms: protoberberine alkaloid biosynthesis; benzophenanthridine alkaloid biosynthesis
Pathway class: Isoquinoline and Benzylisoquinoline Alkaloid Biosynthesis
Expected taxonomic range: Viridiplantae
Expected taxonomic range: Viridiplantae
References: PMID 1946465, 11842172, 12602874, 19570558

Summary:
Cytotoxic benzophenanthridine alkaloids are accumulated in certain species of Papaveraceae in response to pathogenic attack and, therefore, function as phytoalexins. Eschscholzia californica California poppy root cultures produce a variety of benzophenanthridine alkaloids, such as sanguinarine, chelirubine and macarpine, with potent biological activity [PMID 12602874]. The accumulation of benzophenanthridine alkaloids and the enzyme activity during diseased states emphasizes the integral role of the berberine bridge enzyme in the plant response to pathogens [PMID 1946465]. Several studies involving the introduction of sense and antisense construct of genes of benzophenanthridine alkaloid metabolism have helped in getting a clearer picture and thereby improve approaches to metabolic engineering of benzophenanthridine alkaloid pathways [PMID 11842172].
